# Pyruvate dehydrogenase [cytochrome] (poxB, b0871, UniProt P07003); also called Pyruvate dehydrogenase [Ubiquinone], Pyruvate oxidase, POX, Alpha-peptide

Organism: Escherichia coli K-12 MG1655
EC: 1.2.5.1
Location: Cell membrane; Peripheral membrane protein
General function: Involved in magnesium ion binding
Specific function: Pyruvate + ferricytochrome b1 + H(2)O = acetate + CO(2) + ferrocytochrome b1

## Pathways
pyruvate to cytochrome bd terminal oxidase electron transfer (PW002087)

## Metabolites
Acetic acid; Acetoin; Carbon dioxide; Hydrogen ion; Pyruvic acid; Ubiquinol-1; Ubiquinol-8; Ubiquinone-0; Ubiquinone-1; Ubiquinone-10; Ubiquinone-8; Water

## Gene Ontology
Function: binding; catalytic activity; cation binding; ion binding; magnesium ion binding; metal ion binding; thiamin pyrophosphate binding; transferase activity; vitamin binding

## References
PMID 9278503, PMID 8022274, PMID 2663858, PMID 3016647, PMID 16738553, PMID 8905232, PMID 3902830